Pathway: L-isoleucine biosynthesis
Organism: Methanococcus aeolicus (strain ATCC BAA-1280 / DSM 17508 / OCM 812 / Nankai-3)

Class: Amino-acid biosynthesis

Sub-pathway: L-isoleucine from 2-oxobutanoate
Step 3 of 4: Dihydroxy-acid dehydratase, gene ilvD (Maeo_0680), UniProt A6UUU2, EC 4.2.1.9
  (2R)-2,3-dihydroxy-3-methylbutanoate => 3-methyl-2-oxobutanoate + H2O [RHEA:24809]
  (2R,3R)-2,3-dihydroxy-3-methylpentanoate => (S)-3-methyl-2-oxopentanoate + H2O [RHEA:27694]
  Cofactors: [2Fe-2S] cluster, Mg(2+)
  Function: Functions in the biosynthesis of branched-chain amino acids. Catalyzes the dehydration of (2R,3R)-2,3-dihydroxy-3-methylpentanoate (2,3-dihydroxy-3-methylvalerate) into 2-oxo-3-methylpentanoate (2-oxo-3-methylvalerate) and of (2R)-2,3-dihydroxy-3-methylbutanoate (2,3-dihydroxyisovalerate) into 2-oxo-3-methylbutanoate (2-oxoisovalerate), the penultimate precursor to L-isoleucine and L-valine, respectively.
  Evidence for the pathway: by sequence model
